Purine Metabolism in Thermotoga maritima MSB8
Subsystem of iLJ478, a genome-scale metabolic model of Thermotoga maritima MSB8. It holds 33 reactions and 14 genes.

1. Adenylate kinase, EC 2.7.4.3
   AMP + ATP <-> 2 ADP  (cytosol)
   Genes: adk

2. Adentylate kinase (GTP), EC 2.7.4.10, 2.7.4.4
   AMP + GTP <-> ADP + GDP  (cytosol)
   Genes: gmk

3. Nucleoside triphosphate pyrophosphorylase (gtp), EC 3.6.1.8, 3.6.1.-, 3.6.1.9
   GTP + H2O -> GMP + H+ + Diphosphate  (cytosol)
   Genes: TM0913

4. 5'-nucleotidase (GMP), EC 3.1.3.5
   GMP + H2O -> Guanosine + Phosphate  (cytosol)
   Genes: TM1662 or ushA

5. Purine-nucleoside phosphorylase (Guanosine), EC 2.4.2.15, 2.4.2.1
   Guanosine + Phosphate <-> Guanine + Alpha-D-Ribose 1-phosphate  (cytosol)
   Genes: TM1737 or TM1596

6. Guanine phosphoribosyltransferase, EC 2.4.2.8, 2.4.2.7, 2.4.2.22
   Guanine + 5-Phospho-alpha-D-ribose 1-diphosphate -> GMP + Diphosphate  (cytosol)
   Genes: TM1384

7. Guanylate kinase (GMP:ATP), EC 2.7.4.8
   ATP + GMP <-> ADP + GDP  (cytosol)
   Genes: gmk

8. Purine-nucleoside phosphorylase (Deoxyguanosine), EC 2.4.2.1, 2.4.2.4
   Deoxyguanosine + Phosphate <-> 2-Deoxy-D-ribose 1-phosphate + Guanine  (cytosol)
   Genes: TM1737 or TM1596

9. Purine-nucleoside phosphorylase (Deoxyadenosine), EC 2.4.2.1
   Deoxyadenosine + Phosphate <-> 2-Deoxy-D-ribose 1-phosphate + Adenine  (cytosol)
   Genes: TM1737 or TM1596

10. Adenine phosphoribosyltransferase, EC 2.4.2.8, 2.4.2.7
   Adenine + 5-Phospho-alpha-D-ribose 1-diphosphate -> AMP + Diphosphate  (cytosol)
   Genes: TM1384

11. Purine-nucleoside phosphorylase (Adenosine), EC 2.4.2.1
   Adenosine + Phosphate <-> Adenine + Alpha-D-Ribose 1-phosphate  (cytosol)
   Genes: TM1737 or TM1596

12. Purine-nucleoside phosphorylase (Inosine), EC 2.4.2.15, 2.4.2.1
   Inosine + Phosphate <-> Hypoxanthine + Alpha-D-Ribose 1-phosphate  (cytosol)
   Genes: TM1737 or TM1596

13. Hypoxanthine phosphoribosyltransferase (Hypoxanthine), EC 2.4.2.8
   Hypoxanthine + 5-Phospho-alpha-D-ribose 1-diphosphate -> IMP + Diphosphate  (cytosol)
   Genes: TM0206

14. IMP dehydrogenase, EC 1.1.1.205
   H2O + IMP + Nicotinamide adenine dinucleotide -> H+ + Nicotinamide adenine dinucleotide - reduced + Xanthosine 5'-phosphate  (cytosol)
   Genes: TM1347

15. GMP synthase, EC 6.3.5.2
   ATP + L-Glutamine + H2O + Xanthosine 5'-phosphate -> AMP + L-Glutamate + GMP + 2 H+ + Diphosphate  (cytosol)
   Genes: guaA

16. 5'-nucleotidase (XMP), EC 3.1.3.5
   H2O + Xanthosine 5'-phosphate -> Phosphate + Xanthosine  (cytosol)
   Genes: TM1662 or ushA

17. 5'-nucleotidase (IMP), EC 3.1.3.5, 3.1.3.99
   H2O + IMP -> Inosine + Phosphate  (cytosol)
   Genes: TM1662 or ushA

18. Nucleoside triphosphate pyrophosphorylase (atp), EC 3.6.1.8, 3.6.1.9
   ATP + H2O -> AMP + H+ + Diphosphate  (cytosol)
   Genes: TM0913

19. 5'-nucleotidase (AMP), EC 3.1.3.5
   AMP + H2O -> Adenosine + Phosphate  (cytosol)
   Genes: TM1662 or ushA

20. Adenosine deaminase, EC 3.5.4.4
   Adenosine + H2O + H+ -> Inosine + Ammonium  (cytosol)
   Genes: TM0936

21. Ribonucleoside-diphosphate reductase (ADP), EC 1.17.4.1
   ADP + Reduced thioredoxin -> DADP + H2O + Oxidized thioredoxin  (cytosol)
   Genes: TM0118

22. Nucleoside-diphosphate kinase (ATP:dADP), EC 2.7.4.6
   ATP + DADP <-> ADP + DATP  (cytosol)

23. Nucleoside triphosphate pyrophosphorylase (datp), EC 3.6.1.19, 3.6.1.9
   DATP + H2O -> DAMP + H+ + Diphosphate  (cytosol)
   Genes: TM0913

24. 5'-nucleotidase (dAMP), EC 3.1.3.5, 3.1.3.89
   DAMP + H2O -> Deoxyadenosine + Phosphate  (cytosol)
   Genes: TM1662

25. Ribonucleoside-diphosphate reductase (GDP), EC 1.17.4.1
   GDP + Reduced thioredoxin -> DGDP + H2O + Oxidized thioredoxin  (cytosol)
   Genes: TM0118

26. Nucleoside-diphosphate kinase (ATP:dGDP), EC 2.7.4.6
   ATP + DGDP <-> ADP + DGTP  (cytosol)

27. Nucleoside triphosphate pyrophosphorylase (dgtp), EC 3.6.1.-, 3.6.1.19, 3.6.1.9
   DGTP + H2O -> DGMP + H+ + Diphosphate  (cytosol)
   Genes: TM0913

28. 5'-nucleotidase (dGMP), EC 3.1.3.5, 3.1.3.89
   DGMP + H2O -> Deoxyguanosine + Phosphate  (cytosol)
   Genes: TM1662

29. Ribonucleoside-diphosphate reductase (CDP), EC 1.17.4.1
   CDP + Reduced thioredoxin -> DCDP + H2O + Oxidized thioredoxin  (cytosol)
   Genes: TM0118

30. Ribonucleoside-diphosphate reductase (UDP), EC 1.17.4.1
   Reduced thioredoxin + UDP -> DUDP + H2O + Oxidized thioredoxin  (cytosol)
   Genes: TM0118

31. Ribonucleoside triphosphate reductase  ATP, EC 1.17.4.2
   ATP + Reduced thioredoxin -> DATP + H2O + Oxidized thioredoxin  (cytosol)
   Genes: TM0385

32. Ribonucleoside triphosphate reductase  GTP, EC 1.17.4.2
   GTP + Reduced thioredoxin -> DGTP + H2O + Oxidized thioredoxin  (cytosol)
   Genes: TM0385

33. Xanthine phosphoribosyltransferase, EC 2.4.2.8, 2.4.2.22
   5-Phospho-alpha-D-ribose 1-diphosphate + Xanthine -> Diphosphate + Xanthosine 5'-phosphate  (cytosol)
   Genes: TM0206